Reaction: H2O + L-Pyroglutamyl-Phe-Lys-p-nitroanilide <-> 4-Nitroaniline + L-Pyroglutamyl-Phe-Lys (SABIO-RK)

Homo sapiens: Serine endopeptidases (EC 3.4.21), CORIN (Q9Y5Q5). Source: Functional analysis of the transmembrane domain and activation cleavage of human corin: design and characterization of a soluble corin (PMID 14559895).
  - H2O + L-Pyroglutamyl-Phe-Lys-p-nitroanilide => L-Pyroglutamyl-Phe-Lys + 4-Nitroaniline